MNXR164389: protein-disulfide reductase (glutathione)

Reaction: glutathione disulfide (MNXM1371191) + H(+) (MNXM1) + sulfite (MNXM726339) + L-cysteine (MNXM738068) = 2 glutathione (MNXM490899) + S-sulfo-L-cysteine (MNXM732924)
Mass and charge balanced.
Compounds:
- glutathione disulfide (MNXM1371191; chebi:58297), C20H30N6O12S2, charge -2, SMILES [NH3+][C@@H](CCC(=O)N[C@@H](CSSC[C@H](NC(=O)CC[C@H]([NH3+])C(=O)[O-])C(=O)NCC(=O)[O-])C(=O)NCC(=O)[O-])C(=O)[O-]
- H(+) (MNXM1; mnx:PROTON), H, charge 1, SMILES [H+]
- sulfite (MNXM726339; chebi:17359), O3S, charge -2, SMILES O=S([O-])[O-]
- L-cysteine (MNXM738068; chebi:35235), C3H7NO2S, charge 0, SMILES [NH3+][C@@H](CS)C(=O)[O-]
- glutathione (MNXM490899; chebi:57925), C10H16N3O6S, charge -1, SMILES [NH3+][C@@H](CCC(=O)N[C@@H](CS)C(=O)NCC(=O)[O-])C(=O)[O-]
- S-sulfo-L-cysteine (MNXM732924; chebi:62225), C3H6NO5S2, charge -1, SMILES [NH3+][C@@H](CSS(=O)(=O)[O-])C(=O)[O-]
EC numbers: 1.8.4.2 (protein-disulfide reductase (glutathione))

The same reaction in each source database:
- MetaCyc RXN-19629: 2 glutathione + S-sulfo-L-cysteine => glutathione disulfide + L-cysteine + sulfite + H+
